Left side:
- a 5'-end (N(2),N(7)-dimethyl 5'-triphosphoguanosine)-ribonucleoside in snoRNA: GENERIC:19088; reactive part a 5'-(N(2),N(7)-dimethyl 5'-triphosphoguanosine)-ribonucleoside residue (CHEBI:172880)
- S-adenosyl-L-methionine [S-adenosyl-L-methionine zwitterion]: CHEBI:59789; formula C15H23N6O5S, charge 1; SMILES C[S+](CC[C@H]([NH3+])C(=O)[O-])C[C@H]1O[C@@H](n2cnc3c(N)ncnc32)[C@H](O)[C@@H]1O
Right side:
- a 5'-end (N(2),N(2),N(7)-trimethyl 5'-triphosphoguanosine)-ribonucleoside in snoRNA: GENERIC:19090; reactive part a 5'-end (N(2),N(2),N(7)-trimethyl 5'-triphosphoguanosine)-(ribonucleoside) residue (CHEBI:167623)
- S-adenosyl-L-homocysteine [S-adenosyl-L-homocysteine zwitterion]: CHEBI:57856; formula C14H20N6O5S, charge 0; SMILES Nc1ncnc2c1ncn2[C@@H]1O[C@H](CSCC[C@H]([NH3+])C(=O)[O-])[C@@H](O)[C@H]1O
- H(+) [hydron]: CHEBI:15378; formula H, charge 1; SMILES [H+]
Reaction SMILES (left to right): *O[C@H]1[C@@H](O)[C@H](*)O[C@@H]1COP(=O)([O-])OP(=O)([O-])OP(=O)([O-])OC[C@H]1O[C@@H](N2C=[N+](C)C3=C2N=C(NC)NC3=O)[C@H](O)[C@@H]1O.C[S+](CC[C@H]([NH3+])C(=O)[O-])C[C@H]1O[C@@H](N2C=NC3=C2N=CN=C3N)[C@H](O)[C@@H]1O>>*O[C@H]1[C@@H](O)[C@H](*)O[C@@H]1COP(=O)([O-])OP(=O)([O-])OP(=O)([O-])OC[C@H]1O[C@@H](N2C=[N+](C)C3=C2N=C(N(C)C)NC3=O)[C@H](O)[C@@H]1O.NC1=NC=NC2=C1N=CN2[C@@H]1O[C@H](CSCC[C@H]([NH3+])C(=O)[O-])[C@@H](O)[C@H]1O.[H+]
Status: approved, chemically balanced.

Enzymes curated in Swiss-Prot (5 proteins, 5 organisms):
- Homo sapiens (Human): TGS1, Trimethylguanosine synthase (Q96RS0; physiological direction left-to-right; experimental; PMID:18775984)
- Saccharomyces cerevisiae (strain ATCC 204508 / S288c) (Baker's yeast): TGS1, Trimethylguanosine synthase (Q12052; physiological direction left-to-right; experimental; PMID:18775984)
- Schizosaccharomyces pombe (strain 972 / ATCC 24843) (Fission yeast): tgs1, Trimethylguanosine synthase (Q09814; physiological direction left-to-right; experimental; PMID:15590684)
- Mus musculus (Mouse): Tgs1, Trimethylguanosine synthase (Q923W1; physiological direction left-to-right; by similarity)
- Rattus norvegicus (Rat): Tgs1, Trimethylguanosine synthase (P85107; physiological direction left-to-right; by similarity)

Literature: PMID:15590684, PMID:18775984

These participants make up RHEA:78507: a 5'-end (N(2),N(7)-dimethyl 5'-triphosphoguanosine)-ribonucleoside in snoRNA + S-adenosyl-L-methionine = a 5'-end (N(2),N(2),N(7)-trimethyl 5'-triphosphoguanosine)-ribonucleoside in snoRNA + S-adenosyl-L-homocysteine + H(+)
Gene Ontology function: GO:0071164 RNA cap trimethylguanosine synthase activity
